Organism: Anoxybacillus flavithermus (strain DSM 21510 / WK1)

Sub-pathway: glycine from L-serine
Step 1 of 1: Serine hydroxymethyltransferase, gene glyA (Aflv_2713), UniProt B7GMG4, EC 2.1.2.1
  (6R)-5,10-methylene-5,6,7,8-tetrahydrofolate + glycine + H2O = (6S)-5,6,7,8-tetrahydrofolate + L-serine [RHEA:15481]
  Cofactors: pyridoxal 5'-phosphate
  Location: Cytoplasm
  Evidence for the pathway: by sequence model

Pathway: glycine biosynthesis (amino-acid biosynthesis) in Anoxybacillus flavithermus (strain DSM 21510 / WK1).
